A drug

[Properties]
* Formula: C27H44O3. H2O
* Exact mass: 434.3396
* Mol weight: 434.65

[Efficacy]
* Antipsoriatic, Vitamin D receptor agonist

[Targets]
* NR1I1 (VDR)

[Pathways of the targets]
* Endocrine and other factor-regulated calcium reabsorption (hsa04961)
* Mineral absorption (hsa04978)

[Interactions]
* Drug interaction

[Class]
* Gastrointestinal agent
* DG01607  Vitamin D derivatives
* DG01606  Activated vitamin D3

The drug described above: Tacalcitol hydrate (JP18)
KEGG drug D01472
Also called: Bonalfa high (TN); Curatoderm (TN)

[Classification]
* Anatomical Therapeutic Chemical (ATC) classification > D DERMATOLOGICALS > D05 ANTIPSORIATICS > D05A ANTIPSORIATICS FOR TOPICAL USE > D05AX Other antipsoriatics for topical use > D05AX04 Tacalcitol
* Therapeutic category of drugs in Japan > 2  Agents affecting individual organs > 26  Epidermides > 269  Miscellaneous > 2691  Vitamins for external use
* Drug groups > Gastrointestinal agent > DG01607  Vitamin D derivatives > DG01606  Activated vitamin D3 > DG00395  Tacalcitol
* Target-based classification of drugs > Nuclear receptors > Thyroid hormone like receptors > Vitamin D3 like receptor > NR1I1 (VDR)
* Drugs listed in the Japanese Pharmacopoeia > Chemicals

[Comment]
* vitamin D3 analogue
* Therapeutic category: 2691
* ATC code: D05AX04
* Chemical structure group: DG00395
* Product (DG00395): D01472<JP>

[Cross-references]
* CAS: 93129-94-3
* PubChem: 7848535
* LigandBox: D01472
